Pathway figure: Signaling cluster and integrin signaling
Paper: Pathway analysis of dilated cardiomyopathy using global proteomic profiling and enrichment maps. Ruth Isserlin, et al. Proteomics. 2010 Mar;10(6):1316-1327. PMC2879143, Figure 4
Automatic matches of the figure's words to Homo sapiens gene names (unchecked): EGFR, TNF, AN, SKI, NUCLEOLIN, REN

Caption: Signaling cluster and integrin signaling. Zoom-in of the Enrichment Map gene set cluster representing signaling pathways enriched at the early and mid-stages of heart failure. A summary description of the cluster was visualized as a “term cloud” using Wordle (http://www.wordle.net/) derived from the text descriptions of all gene sets. Term size indicates its frequency; thus, large terms best summarize the cluster (i.e. signaling pathways). Specific terms related to the integrin pathway are highlighted within this cluster and in the network.
